Drug: Remikiren (INN)
KEGG drug D09038

Properties
  Formula: C33H50N4O6S
  Exact mass: 630.3451
  Mol weight: 630.84

Efficacy
  Antihypertensive, Renin inhibitor

Targets
  REN

Pathways of the targets
  Renin-angiotensin system (hsa04614)

Interactions
  DDI search

Class
  Cardiovascular agent
  DG01925  Renin-angiotensin system inhibitor
  DG01923  Renin inhibitor
  DG03231  Antihypertensive
  DG01923  Renin inhibitor

Classification
  Anatomical Therapeutic Chemical (ATC) classification > C CARDIOVASCULAR SYSTEM > C09 AGENTS ACTING ON THE RENIN-ANGIOTENSIN SYSTEM > C09X OTHER AGENTS ACTING ON THE RENIN-ANGIOTENSIN SYSTEM > C09XA Renin-inhibitors > C09XA01 Remikiren
  Drug groups > Cardiovascular agent > DG01925  Renin-angiotensin system inhibitor > DG01923  Renin inhibitor
  Drug groups > Cardiovascular agent > DG03231  Antihypertensive > DG01923  Renin inhibitor
  Target-based classification of drugs > Peptidases and inhibitors > Aspartic peptidases > Pepsin family > REN

Comment
  Same as: C07465
  ATC code: C09XA01

Cross-references
  CAS: 126222-34-2
  PubChem: 96025721
  ChEBI: 8803
  PDB-CCD: REM[PDBj]
  LigandBox: D09038
  J-GLOBAL: J419.436E
